Cdh13
Organism: Mus musculus
Protein name: Cadherin-13

Receptors in cell-cell communication lists:
- Cdh13 (Cadherin-13): listed by Baccin 2020; membrane ligand; curators' verdict: correct; PMID 20190755
- Mtnr1b (Melatonin receptor type 1B): listed by NicheNet v1; predicted